Type: peptide

Targets:
V1A receptor [AVPR1A] (antagonist; pKi 7.2-7.3; human; PMID 8106369, 9322919)
V1B receptor [AVPR1B] (antagonist; pKi 6.3; human; PMID 9322919)
V2 receptor [AVPR2] (antagonist; pKi 7.1; human; PMID 9322919)

Ligand: d(CH2)5[D-Ile2,Ile4,Ala-NH2]AVP